Thermodynamics of the reactions of L-xylulose reductase (EC 1.1.1.10), NIST TECRDB

xylitol(aq) + NADP(aq) = L-xylulose(aq) + NADPH(aq)
  Hollmann S.; Touster O.; J. Biol. Chem.; 225 87 (1957). Method: spectrophotometry. Buffer: Tris (0.05 mol dm-3).
  - K' 0.000858, T 298.15 K, pH 7, rating B
  - K' 0.00858, T 298.15 K, pH 8, rating B
xylitol(aq) + NADP(aq) = L-xylulose(aq) + NADPH(aq)
  Hollmann S.; Hoppe-Seyler's Z. Physiol. Chem.; 317 193 (1959). Method: spectrophotometry. Buffer: Tris (0.05 mol dm-3).
  - K' 0.00516, T 298.15 K, pH 8.24, rating B
  - K' 0.00297, T 298.15 K, pH 8, rating B
  - K' 0.000297, T 298.15 K, pH 7, rating B